# 4-Sulfanylbutanoate
KEGG compound C21736

## Reactions
- 2 4-Sulfanylbutanoate + NAD+ <=> 4,4'-Disulfanediyldibutanoate + NADH + H+ (R11876, EC 1.8.1.20)
